Pathway figure: Graphical demonstration of identified tryptophan pathway gene differences relative to generated metabolites in axSpA and HC
Paper: Multi ‘Omics Analysis of Intestinal Tissue in Ankylosing Spondylitis Identifies Alterations in the Tryptophan Metabolism Pathway. Adam J. Berlinberg, et al. Front Immunol. 2021;12:587119. PMC7966505, Figure 3

Caption: Graphical demonstration of identified tryptophan pathway gene differences relative to generated metabolites in axSpA and HC. Genes encoding enzymes in the tryptophan synthesis/metabolism pathway were identified using metagenomics () and are represented visually here. Numerous pathways towards tryptophan synthesis were identified as significantly higher in HC compared to axSpA and shown with black arrows and listed KO names. Indolepyruvate decarboxylase, which is responsible for tryptophan metabolism towards IAA and I3Ald, was found to be significantly increased in genetic abundance in axSpA compared to HC. This gene and the resulting metabolites that are increased in axSpA are identified in red.
